A KEGG ortholog group

[Functional classification]
* KEGG Orthology (KO) > Brite Hierarchies > Protein families: signaling and cellular processes > Transporters
* Transporters > Other transporters > Pores ion channels

This ortholog is gap junction delta-4 protein.
KEGG ortholog K07630
Symbol: GJD4

[Genes in model organisms]
* Homo sapiens (human): GJD4
* Mus musculus (house mouse): Gjd4
* Rattus norvegicus (rat): Gjd4
* Danio rerio (zebrafish): gjb9b, gjd4

[Cross-references]
* TC: 1.A.24.1.8

[References]
* Vaiyapuri S et al. Connexin40 regulates platelet function. Nat Commun 4:2564 (2013) doi:10.1038/ncomms3564
